Fatty acid metabolism (heptadecanoic acid in Acinetobacter baumannii ATCC 19606 = CIP 70.34 = JCM 6841
Subsystem of Curated model of A. baumannii ATCC 19606 (BioModels MODEL2406250008), a genome-scale metabolic model of Acinetobacter baumannii ATCC 19606 = CIP 70.34 = JCM 6841. It holds 1 reaction and 24 genes.

1. oxidation of heptadecanoic acid (R189), EC 6.2.1.3, 1.3.99.-, 1.3.99.3, 1.3.99.13, 4.2.1.17, 1.1.1.35, 2.3.1.16, 2.3.1.9, 1.3.99.7
   Heptadecanoic acid + 8 CoA + 7 FAD + 7 NAD+ + ATP => 7 Acetyl-CoA + Propanoyl-CoA + 7 FADH2 + 7 NADH + AMP + Diphosphate  (cytoplasm)
   Genes: PROKKA_00477 and (PROKKA_03590 or PROKKA_02492 or PROKKA_00821) and PROKKA_02218 and (PROKKA_03336 or PROKKA_00914) and (PROKKA_02348 or PROKKA_01590 or PROKKA_03335) and (PROKKA_00996 or PROKKA_00568 or PROKKA_03338 or PROKKA_03672 or PROKKA_03728 or PROKKA_03089 or PROKKA_01638 or PROKKA_02023 or PROKKA_03742 or PROKKA_03721 or PROKKA_03671 or PROKKA_00204 or PROKKA_00821 or PROKKA_00997) and PROKKA_00822

Genes: PROKKA_00477, PROKKA_03590, PROKKA_02492, PROKKA_00821, PROKKA_02218, PROKKA_03336, PROKKA_00914, PROKKA_02348, PROKKA_01590, PROKKA_03335, PROKKA_00996, PROKKA_00568, PROKKA_03338, PROKKA_03672, PROKKA_03728, PROKKA_03089, PROKKA_01638, PROKKA_02023, PROKKA_03742, PROKKA_03721, PROKKA_03671, PROKKA_00204, PROKKA_00997, PROKKA_00822